ncRNAs Affect Drug Efflux and Nrf2-Dependent Drug Metabolism in HCC CellsVarious miRNAs and lncRNAs can regulate intracellular drug concentrations in HCC cells by targeting drug efflux pumps
The Underlying Mechanisms of Noncoding RNAs in the Chemoresistance of Hepatocellular Carcinoma. Man Wang, et al. Mol Ther Nucleic Acids. 2020 Sep 4;21:13-27. PMC7270498, F1

ncRNAs Affect Drug Efflux and Nrf2-Dependent Drug Metabolism in HCC CellsVarious miRNAs and lncRNAs can regulate intracellular drug concentrations in HCC cells by targeting drug efflux pumps. Several miRNAs and lncRNAs dominate the expression of drug efflux pumps and metabolizing enzymes in HCC cells through the Nrf2 signaling pathway. miR-215 inhibits the expression of DHFR and TS, which are important targets of chemotherapeutic agents. miRNAs and lncRNAs also orchestrate the survival and proliferation of HCC cells by regulating the JAK/STAT signaling pathway. ABC transporter, ATP-binding cassette transporter; YAP1, Yes-associated protein 1; Keap1, Kelch-like ECH-associated protein 1; Nrf2, nuclear factor-erythroid 2-related factor 2; ROS, reactive oxygen species; DHFR, dihydrofolate reductase; TS, thymidylate synthase; IGF-1, insulin-like growth factor-1; IGF-1R, type 1 insulin-like growth factor receptor; JAK, Janus kinase; STAT, signal transducer and activator of transcription.

Candidate Homo sapiens genes, from OCR of the figure and alias matching: IGF1, NR2F1-AS1, HOTAIR, H19, IGF1R, KEAP1, DHFR, MIR539, MIR340, NRAL, ELL
